Curated chemical-gene interactions, Comparative Toxicogenomics Database
Organism: Mus musculus

Interactions in context:
- the compound inhibits the reaction [Acetaminophen results in decreased secretion of ALB protein] (PMID 27161652)
- the compound inhibits the reaction [Acetaminophen results in decreased activity of CAT protein] (PMID 27161652)
- the compound inhibits the reaction [Acetaminophen results in increased secretion of CXCL8 protein] (PMID 27161652)
- the compound inhibits the reaction [Acetaminophen results in decreased activity of GSR protein] (PMID 27161652)
- the compound inhibits the reaction [Acetaminophen results in increased secretion of IL6 protein] (PMID 27161652)
- the compound inhibits the reaction [Acetaminophen results in increased secretion of TNF protein] (PMID 27161652)

Effects on cell and tissue processes:
- the compound inhibits the reaction [Acetaminophen results in increased bilirubin transport], in Liver (PMID 27161652)
- the compound inhibits the reaction [[Acetaminophen results in increased bilirubin transport] which results in increased abundance of Bilirubin], in Serum (PMID 27161652)
- the compound inhibits the reaction [Acetaminophen affects glutathione metabolic process], in Liver (PMID 27161652)
- the compound inhibits the reaction [[Acetaminophen affects glutathione metabolic process] which results in decreased abundance of Glutathione], in Liver (PMID 27161652)
- the compound inhibits the reaction [Acetaminophen results in increased lipid oxidation], in Liver (PMID 27161652)
- the compound inhibits the reaction [[Acetaminophen results in increased lipid oxidation] which results in increased abundance of Lipid Peroxides], in Liver (PMID 27161652)
- the compound inhibits the reaction [[Acetaminophen results in increased lipid oxidation] which results in increased abundance of Malondialdehyde], in Liver (PMID 27161652)
- the compound inhibits the reaction [Acetaminophen results in increased positive regulation of DNA catabolic process], in Liver (PMID 27161652)
- the compound inhibits the reaction [Acetaminophen results in decreased positive regulation of glucose metabolic process], in Liver (PMID 27161652)
- the compound inhibits the reaction [Acetaminophen results in decreased positive regulation of glutathione peroxidase activity], in Liver (PMID 27161652)
- the compound inhibits the reaction [Acetaminophen results in decreased positive regulation of superoxide dismutase activity], in Liver (PMID 27161652)
- the compound inhibits the reaction [Acetaminophen results in increased protein oxidation], in Liver (PMID 27161652)

Compound: Biflavonoids (MeSH D044946)
